GAB1 (Homo sapiens): relations recorded in NCI Pathway Interaction Database
These relations were computed from reaction records, so a cited paper may support only one of the underlying steps.

GAB1 catalyses a step that follows the step catalysed by PIP5K1A [PMID 1374684, 1381348, 1652056, 2466336, 2833705, 7543144 and 159 more]; PIP5K1B [PMID 1374684, 1381348, 1652056, 2466336, 2833705, 7543144 and 162 more]; PITPNA [PMID 1652056, 7982920, 8052307, 9029085, 9307042, 9593664 and 25 more].
GAB1 catalyses a step that precedes the step catalysed by CSF2 [PMID 1652056, 7556092, 7982920, 8052307, 8643691, 9029085 and 34 more]; CSF2RA [PMID 1652056, 7556092, 7982920, 8052307, 8643691, 9029085 and 34 more]; CSF2RB [PMID 1652056, 7556092, 7982920, 8052307, 8643691, 9029085 and 34 more].